a cis,cis-delta9,21-3-hydroxyC40:2-[acp] (cpd28436) in ModelSEED biochemistry

formula C54H100N3O10PR2S, charge 0; SMILES *[NH2+][C@@H](COP(=O)([O-])OCC(C)(C)[C@@H](O)C(=O)NCCC(=O)NCCSC(=O)C[C@H](O)CCCCC/C=C\CCCCCCCCCC/C=C\CCCCCCCCCCCCCCCCCC)C(*)=O

Synonyms: a cis,cis-delta 9,21-3-hydroxy C40:2-[acyl-carrier-protein]; cis-cis-D9-21-3-hydroxyC40-2-ACPs

MetaCyc cis-cis-D9-21-3-hydroxyC40-2-ACPs

Formed in:
- NADPH + H+ + a cis,cis-delta9,21-3-oxo-C40:2-[acp] <=> NADP + a cis,cis-delta9,21-3-hydroxyC40:2-[acp] (rxn26596, EC 1.1.1.100)
Consumed in:
- a cis,cis-delta9,21-3-hydroxyC40:2-[acp] <=> H2O + a trans-delta2-cis,cis-9,21-C40:3-[acp] (rxn26621)